Possible Homo sapiens genes, matched automatically to the figure's text: WNT1, WNT5A, WNT6, WNT7A, WNT8A, WNT8B, WNT10B, WNT2B, WNT16, WNT2, WNT3, WNT7B, WNT11, WNT9A, WNT9B, WNT4, WNT10A, WNT5B, WNT3A, DKK1

Caption: WNT plays stage-dependent contrary roles in both bone (A) and lung (B) metastasis. In osteolytic bone metastasis (of breast cancer, for example) and the early stage of osteoblastic bone metastasis (of prostate cancer, for example), tumor-derived transient high level of WNT inhibitor DKK1 suppresses osteoblast differentiation to osteocytes but enhances osteoclast differentiation. Bone matrix degradation ensues that releases growth factors to nurse disseminated tumor cells (DTCs) (A, left panel). In the late stage of osteoblastic bone metastasis, DKK1 level is tuned down to unleash osteoblast differentiation, leading to full-blown osteoblastic colonization (A, right panel). Similarly, in the early stage of lung metastasis (B, left panel), the transient high level of DKK1 maintains the quiescence of DTCs to allow evasion from immune surveillance by natural killer (NK) cells. Later, DKK1 level is tuned down and the activation of WNT signaling pathway supports outgrowth of lung metastasis (B, right panel).
Paper: Cancer and microenvironment plasticity: double-edged swords in metastasis. Xueqian Zhuang, et al. Trends Pharmacol Sci. ;40(6):419-429. PMC7518789, F1
Pathway figure: WNT as a bi-potential modulator of metastasis
